# MAST1 (microtubule associated serine/threonine kinase 1)

Organism: Homo sapiens
Source: PhosphoSitePlus regulatory sites

Modified sites with a known effect (2):
- K317 ubiquitylation: AKEGHLVkTDIPRYI | domain DUF1908 | function: protein degradation | note: proteasomal degradation sensitizes cisplatin-resistant cells to cisplatin | PMID 31449053
- K545 ubiquitylation: DAREFLDkQVCGTPE | domain Pkinase | function: protein degradation | note: proteasomal degradation sensitizes cisplatin-resistant cells to cisplatin | PMID 31449053

Protein type: EC 2.7.11.1; KINASE; Kinase, protein; Protein kinase, AGC; Protein kinase, Ser/Thr (non-receptor)
UniProt: Q9Y2H9
